MNXR198411: Exchange of Xylu D

Reaction: D-xylulose [side 1] = D-xylulose [side 2]
Mass and charge balanced. Transport between compartments.
Compounds:
- D-xylulose (MNXM1371292; chebi:17140), C5H10O5, charge 0, SMILES O=C(CO)[C@@H](O)[C@H](O)CO

The same reaction in each source database:
- BiGG EX_xylu__D_e (Exchange of Xylu D): D-Xylulose [model boundary] = D-Xylulose [extracellular]
- BiGG XYLUDte (Assumed Passive Diffusion into Extracellular Space): D-Xylulose [extracellular] = D-Xylulose [cytosol]
- VMH XYLUDte: D-xylulose [cytosol] => D-xylulose [extracellular]
